Organism: Vibrio vulnificus (strain YJ016)

Sub-pathway: NAD(+) from deamido-NAD(+) (ammonia route)
Step 1 of 1: NH(3)-dependent NAD(+) synthetase, gene nadE (VVA0410), UniProt Q7MFB0, EC 6.3.1.5
  deamido-NAD(+) + NH4(+) + ATP = AMP + diphosphate + NAD(+) + H(+) [RHEA:21188]
  Evidence for the pathway: by sequence model

Sub-pathway: nicotinate D-ribonucleotide from nicotinate
Step 1 of 1: Nicotinate phosphoribosyltransferase, gene pncB (VV1969), UniProt Q7MK41, EC 6.3.4.21
  5-phospho-alpha-D-ribose 1-diphosphate + nicotinate + ATP + H2O = nicotinate beta-D-ribonucleotide + ADP + phosphate + diphosphate [RHEA:36163]
  Evidence for the pathway: by sequence model

Sub-pathway: quinolinate from iminoaspartate
Step 1 of 1: Quinolinate synthase, gene nadA (VV2272), UniProt Q7MJ90, EC 2.5.1.72
  iminosuccinate + dihydroxyacetone phosphate => quinolinate + phosphate + 2 H2O + H(+) [RHEA:25888]
  Cofactors: [4Fe-4S] cluster
  Location: Cytoplasm
  Function: Catalyzes the condensation of iminoaspartate with dihydroxyacetone phosphate to form quinolinate.
  Evidence for the pathway: by sequence model

Pathway: NAD(+) biosynthesis (cofactor biosynthesis) in Vibrio vulnificus (strain YJ016).
